Organism: Mus musculus
Source: PhosphoSitePlus regulatory sites

Modified sites with a known effect (2):
- K168 ubiquitylation: SIFPDISkPGTEQAF | function: protein degradation | PMID 19542455
- K183 ubiquitylation: LPVTSPSkHLGPVTL | function: protein degradation | PMID 19542455

Protein: Cd83 (CD83 antigen)
Protein type: Membrane protein, integral
UniProt: O88324
